Target: ARF3
Organism: Homo sapiens
Identifier: P61204
Protein name: ADP-ribosylation factor 3

Regulation collected from pathway and interaction resources:
1. PICK1 (PRKCA-binding protein) acts on ARF3 [HPRD, MPPI, PDZBase, SPIKE; PMID 10623590, 16713569]
2. ARFGEF1 (Brefeldin A-inhibited guanine nucleotide-exchange protein 1) activates ARF3 [SIGNOR; PMID 14973189]
3. AR (Androgen receptor) regulates transcription of ARF3 [HTRIdb; PMID 20610535]
4. hsa-miR-1-3p targets the mRNA of ARF3 [miRecords; PMID 15685193]
5. Binding partners, no direction known: ARFIP1 [BioGRID, HINT, HPRD, Lit-BM-17, SPIKE; PMID 10413101, 22981988, 9038142, 16713569]; ARFIP2 [HINT, HPRD, Lit-BM-17, SPIKE; PMID 9038142, 9312003, 16713569]; ATN1 [HPRD, SPIKE; PMID 16713569]; GGA1 [BioGRID, HINT, Lit-BM-17; PMID 14690499, 10749927, 11950392, 12221117]; GGA2 [HPRD, SPIKE; PMID 10749927, 16713569]; GGA3 [HINT, Lit-BM-17; PMID 10749927, 12221117]; KIF23 [HPRD, Lit-BM-17, SPIKE; PMID 10506747, 16713569]

Intercellular roles and location: intracellular